Imam2011_RhodobacterSphaeroides_MetabolicNetwork (BioModels MODEL1106220000): genome-scale metabolic model of Cereibacter sphaeroides
Publication: PMID 21777427
This model is from the article:
iRsp1095: A genome-scale reconstruction of the Rhodobacter sphaeroides metabolic network
Imam S, Yilmaz S, Sohmen U, Gorzalski AS, Reed JL, Noguera DR, Donohue TJ. BMC Syst Biol. 2011 Jul 21;5:116. 21777427 ,
Rhodobacter sphaeroides is one of the best studied purple non-sulfur photosynthetic bacteria and serves as an excellent model for the study of photosynthesis and the metabolic capabilities of this and related facultative organisms. The ability of R. sphaeroides to produce hydrogen (H2), polyhydroxybutyrate (PHB) or other hydrocarbons, as well as its ability to utilize atmospheric carbon dioxide (CO2) as a carbon source under defined conditions, make it an excellent candidate for use in a wide variety of biotechnological applications. A genome-level understanding of its metabolic capabilities should help realize this biotechnological potential. RESULTS:
Here we present a genome-scale metabolic network model for R. sphaeroides strain 2.4.1, designated iRsp1095, consisting of 1,095 genes, 796 metabolites and 1158 reactions, including R. sphaeroides-specific biomass reactions developed in this study. Constraint-based analysis showed that iRsp1095 agreed well with experimental observations when modeling growth under respiratory and phototrophic conditions. Genes essential for phototrophic growth were predicted by single gene deletion analysis. During pathway-level analyses of R. sphaeroides metabolism, an alternative route for CO2 assimilation was identified. Evaluation of photoheterotrophic H2 production using iRsp1095 indicated that maximal yield would be obtained from growing cells, with this predicted maximum ~50% higher than that observed experimentally from wild type cells. Competing pathways that might prevent the achievement of this theoretical maximum were identified to guide future genetic studies. CONCLUSIONS:
iRsp1095 provides a robust framework for future metabolic engineering efforts to optimize the solar- and nutrient-powered production of biofuels and other valuable products by R. sphaeroides and closely related organisms.
Rhodobacter sphaeroides model (Version 1)

The model has 1309 reactions, 1248 metabolites and 1095 genes. Metabolites by compartment: cytosol 796, extracellular 302, periplasm 150.

Subsystems (reactions, genes):
- Transport, outer membrane: 151, 1
- Transport, inner membrane: 149, 263
- Exchange reaction: 148, 0
- Purine metabolism: 73, 50
- Porphyrin and chlorophyll metabolism: 59, 55
- Fatty acid biosynthesis: 53, 31
- Pyrimidine metabolism: 45, 31
- Alanine, aspartate and glutamate metabolism: 29, 33
- Arginine and proline metabolism: 29, 28
- Carotenoid biosynthesis: 28, 8
- Fatty acid metabolism: 28, 11
- Glycine, serine and threonine metabolism: 26, 27
- Glycerophospholipid metabolism: 24, 21
- Aminoacyl-tRNA biosynthesis: 23, 75
- Propanoate metabolism: 23, 17
- Phenylalanine, tyrosine and tryptophan biosynthesis: 22, 23
- Valine, leucine and isoleucine biosynthesis: 22, 14
- Folate biosynthesis: 20, 12
- Pentose phosphate pathway: 20, 23
- Cysteine and methionine metabolism: 18, 17
- Pyruvate metabolism: 18, 23
- Glycolysis / Gluconeogenesis: 17, 28
- Nicotinate and nicotinamide metabolism: 16, 14
- Histidine metabolism: 15, 16
- Pentose and glucuronate interconversions: 15, 12
- Peptidoglycan biosynthesis: 15, 17
- Lipopolysaccharide biosynthesis: 13, 11
- Valine, leucine and isoleucine degradation: 13, 10
- Nitrogen metabolism: 12, 16
- Pantothenate and CoA biosynthesis: 12, 9
- Amino sugar and nucleotide sugar metabolism: 11, 13
- Fructose and mannose metabolism: 11, 12
- Oxidative phosphorylation: 11, 66
- Terpenoid backbone biosynthesis: 11, 10
- Vitamin B6 metabolism: 11, 7
- Riboflavin metabolism: 10, 8
- Glyoxylate and dicarboxylate metabolism: 9, 16
- Ubiquinone and other terpenoid-quinone biosynthesis: 9, 9
- Starch and sucrose metabolism: 8, 7
- Succinate metabolism: 8, 5
- Citrate cycle (TCA cycle): 7, 16
- Lysine biosynthesis: 7, 12
- Methane metabolism: 6, 8
- Thiamine metabolism: 6, 6
- Carbon fixation in photosynthetic organisms: 5, 9
- Glutathione metabolism: 5, 6
- D-Alanine, D-Glutamine and D-glutamate metabolism: 4, 3
- Lipoic acid metabolism: 4, 2
- Polyketide sugar unit biosynthesis: 4, 7
- Sulfur metabolism: 4, 5
- Biotin metabolism: 3, 2
- Taurine and hypotaurine metabolism: 3, 3
- Demand reactions: 3, 0
- PHB Synthesis: 2, 4
- Biomass production: 2, 0
- Sulfolipid biosynthesis: 2, 3
- Galactose metabolism: 1, 4
- Hydrogen metabolism: 1, 2
- Lipid biosynthesis proteins: 1, 2
- Lysine degradation: 1, 1
- One carbon pool by folate: 1, 1
- Photosynthesis proteins: 1, 9
- Selenoamino acid metabolism: 1, 1

Biomass reaction Biomass (Photo): 53.6466 ATP + 0.831653 L-Alanyl-tRNA + 0.437777 L-Arginyl-tRNA(Arg) + 0.144503 L-Asparaginyl-tRNA(Asn) + 0.339612 L-Aspartyl-tRNA(Asp) + 0.0725563 L-Cysteinyl-tRNA(Cys) + 0.162794 L-Glutamyl-tRNA(Glu) + 0.407291 Glutaminyl-tRNA + 0.562159 Glycyl-tRNA(Gly) + 0.138406 L-Histidyl-tRNA(His) + 0.295103 L-Isoleucyl-tRNA(Ile) + 0.55972 L-Leucyl-tRNA + 0.169501 L-Lysyl-tRNA + 0.160965 L-Methionyl-tRNA + 0.207304 L-Phenylalanyl-tRNA(Phe) + 0.329247 L-Prolyl-tRNA(Pro) + 0.278031 L-Seryl-tRNA(Ser) + 0.318272 L-Threonyl-tRNA(Thr) + 0.0640202 L-Tryptophanyl-tRNA(Trp) + 0.122553 L-Tyrosyl-tRNA(Tyr) + 0.459726 L-Valyl-tRNA(Val) + 0.063116 GTP + 0.0612705 CTP + 0.029528 UTP + 0.010573 dATP + 0.0105867 dGTP + 0.0234682 dCTP + 0.0236595 dTTP + 0.0274 [GlcNAc-(1->4)-Mur2Ac(oyl-L-Ala-g-D-Glu-A2pm-D-Ala-D-Ala)]n- + 0.00834 LPS + 0.08905 Phosphatidylethanolamine + 0.100182 Phosphatidylglycerol + 0.044525 Phosphatidylcholine + 0.002783 Cardiolipin + 0.027828 Sulfoquinovosyldiacylglycerol + 0.00317621 Bacteriochlorophylla + 0.00142908 Spheroidene + 0.00214 NAD + 5e-05 NADH + 0.000129 NADP + 0.000398 NADPH + 3e-06 Succinyl-CoA + 5e-05 Acetyl-CoA + 5.9e-05 CoA + 1e-05 FAD + 0.049752 5-Methyltetrahydrofolate + 0.000995 AMP + 0.00299 D-Glucose1-phosphate + 0.03483 Putrescine + 0.00697 Spermidine + 5.9e-05 S-Adenosyl-L-methionine + 5.9e-05 Thiamindiphosphate + 5.9e-05 Pyridoxalphosphate + 5.9e-05 HemeO + 5.9e-05 Riboflavin + 5.9e-05 di-trans,poly-cis-Undecaprenyldiphosphate + 5.9e-05 2-Octaprenylphenol + 5.9e-05 Glutathione + 5.9e-05 Biotinyl-5'-AMP => 53.6157 ADP + 53.6157 Orthophosphate + 53.6157 H2O + 53.6157 H + 0.28447 Diphosphate + 0.831653 tRNA(Ala) + 0.437777 tRNA(Arg) + 0.144503 tRNA(Asn) + 0.339612 tRNA(Asp) + 0.0725563 tRNA(Cys) + 0.162794 tRNA(Glu) + 0.407291 tRNA(Gln) + 0.562159 tRNA(Gly) + 0.138406 tRNA(His) + 0.295103 tRNA(Ile) + 0.55972 tRNA(Leu) + 0.169501 tRNA(Lys) + 0.160965 tRNA(Met) + 0.207304 tRNA(Phe) + 0.329247 tRNA(Pro) + 0.278031 tRNA(Ser) + 0.318272 tRNA(Thr) + 0.0640202 tRNA(Trp) + 0.122553 tRNA(Tyr) + 0.459726 tRNA(Val)

Biomass reaction Biomass (Aero): 48.8796 ATP + 0.817579 L-Alanyl-tRNA + 0.430368 L-Arginyl-tRNA(Arg) + 0.142057 L-Asparaginyl-tRNA(Asn) + 0.333865 L-Aspartyl-tRNA(Asp) + 0.0713284 L-Cysteinyl-tRNA(Cys) + 0.160039 L-Glutamyl-tRNA(Glu) + 0.400398 Glutaminyl-tRNA + 0.552645 Glycyl-tRNA(Gly) + 0.136063 L-Histidyl-tRNA(His) + 0.290109 L-Isoleucyl-tRNA(Ile) + 0.550248 L-Leucyl-tRNA + 0.166633 L-Lysyl-tRNA + 0.158241 L-Methionyl-tRNA + 0.203795 L-Phenylalanyl-tRNA(Phe) + 0.323675 L-Prolyl-tRNA(Pro) + 0.273326 L-Seryl-tRNA(Ser) + 0.312886 L-Threonyl-tRNA(Thr) + 0.0629368 L-Tryptophanyl-tRNA(Trp) + 0.120479 L-Tyrosyl-tRNA(Tyr) + 0.451946 L-Valyl-tRNA(Val) + 0.0934719 GTP + 0.0907388 CTP + 0.0437295 UTP + 0.0185403 dATP + 0.0185643 dGTP + 0.0411528 dCTP + 0.0414882 dTTP + 0.0274 [GlcNAc-(1->4)-Mur2Ac(oyl-L-Ala-g-D-Glu-A2pm-D-Ala-D-Ala)]n- + 0.00834 LPS + 0.077027 Phosphatidylethanolamine + 0.086655 Phosphatidylglycerol + 0.038513 Phosphatidylcholine + 0.002407 Cardiolipin + 0.024071 Sulfoquinovosyldiacylglycerol + 6.76934e-05 Spheroidenone + 0.00214 NAD + 5e-05 NADH + 0.000129 NADP + 0.000398 NADPH + 3e-06 Succinyl-CoA + 5e-05 Acetyl-CoA + 5.9e-05 CoA + 1e-05 FAD + 0.049752 5-Methyltetrahydrofolate + 0.000995 AMP + 0.00299 D-Glucose1-phosphate + 0.03483 Putrescine + 0.00697 Spermidine + 5.9e-05 S-Adenosyl-L-methionine + 5.9e-05 Thiamindiphosphate + 5.9e-05 Pyridoxalphosphate + 5.9e-05 HemeO + 5.9e-05 Riboflavin + 5.9e-05 di-trans,poly-cis-Undecaprenyldiphosphate + 5.9e-05 Ubiquinone + 5.9e-05 Glutathione + 5.9e-05 Biotinyl-5'-AMP => 48.8341 ADP + 48.8341 Orthophosphate + 48.8341 H2O + 48.8341 H + 0.28447 Diphosphate + 0.817579 tRNA(Ala) + 0.430368 tRNA(Arg) + 0.142057 tRNA(Asn) + 0.333865 tRNA(Asp) + 0.0713284 tRNA(Cys) + 0.160039 tRNA(Glu) + 0.400398 tRNA(Gln) + 0.552645 tRNA(Gly) + 0.136063 tRNA(His) + 0.290109 tRNA(Ile) + 0.550248 tRNA(Leu) + 0.166633 tRNA(Lys) + 0.158241 tRNA(Met) + 0.203795 tRNA(Phe) + 0.323675 tRNA(Pro) + 0.273326 tRNA(Ser) + 0.312886 tRNA(Thr) + 0.0629368 tRNA(Trp) + 0.120479 tRNA(Tyr) + 0.451946 tRNA(Val)